# SCHWAGER_VFB/WT_DN

Organism: Arabidopsis thaliana
Source: PlantGSEA

Repressed in the vfb mutants compared to the wild type (Table  S2 PubmedID:17435085)

E3 ubiquitin ligases (E3s) target proteins for degraDation by the 26S proteasome. In SKP1/CDC53/F-box protein¨Ctype E3s, substrate specificity is conferred by the interchangeable F-box protein subunit. The vast majority of the 694 F-box proteins encoded by the Arabidopsis thaliana genome remain to be understood. We characterize the VIER F-BOX PROTEINE (VFB; German for FOUR F-BOX PROTEINS) genes from Arabidopsis that belong to subfamily C of the Arabidopsis F-box protein superfamily. This subfamily also includes the F-box proteins TRANSPORT INHIBITOR RESPONSE1 (TIR1)/AUXIN SIGNALING F-BOX (AFB) proteins and EIN3 BINDING F-BOX proteins, which regulate auxin and ethylene responses, respectively. We show that loss of VFB function causes delayed plant growth and reduced lateral root formation. We find that the expression of a number of auxin-responsive genes and the activity of DR5:¦Â-glucuronidase, a reporter for auxin reponse, are reduced in the vfb mutants. This finding correlates with an increase in the abundance of an AUXIN/INDOLE-3-ACETIC ACID repressor. However, we also find that auxin responses are not affected in the vfb mutants and that a representative VFB family member, VFB2, cannot functionally complement the tir1-1 mutant. We therefore exclude the possibility that VFBs are functional orthologs of TIR1/AFB proteins.

Genes (219):
ACD6, ACL5, ACO1, ACS8, ADS1, AGL24, AGP24, AGP26, AGP4, AGP7, AKINBETA1, ARGOS, ARL, AT1G05250, AT1G07050, AT1G12080, AT1G19530, AT1G29430, AT1G29500, AT1G32190, AT1G36940, AT1G49210, AT1G52070, AT1G52190, AT1G54200,
AT1G61590, AT1G61667, AT1G62770, AT1G64360, AT1G68810, AT1G79660, AT1G80280, AT2G14900, AT2G15320, AT2G15830, AT2G17880, AT2G19460, AT2G19660, AT2G21200, AT2G28080, AT2G32450, AT2G35880, AT2G42040, AT2G42290, AT2G46780, AT3G04210, AT3G10120, AT3G12710, AT3G13980, AT3G15630,
AT3G22240, AT3G23690, AT3G28420, AT3G42800, AT3G49220, AT3G49960, AT3G50340, AT3G59350, AT3G60260, AT3G62110, AT4G01330, AT4G09890, AT4G16500, AT4G21870, AT4G25260, AT4G26010, AT4G26400, AT4G28180, AT4G28240, AT4G30410, AT4G30650, AT4G30660, AT4G34760, AT4G34770, AT4G35320,
AT5G01710, AT5G02540, AT5G02760, AT5G06930, AT5G12050, AT5G14920, AT5G19340, AT5G20820, AT5G23240, AT5G37990, AT5G44260, AT5G47180, AT5G47800, AT5G48900, AT5G49170, AT5G50335, AT5G57760, AT5G62280, AT5G62340, AT5G62860, AT5G66080, AT5G66985, ATG8E, AUG6, BAS1,
BEE1, BEE3, BHLH32, BNQ2, BRG3, BSK5, BXL2, bZIP52, BZIP61, CAM2, CCR2, CKX6, CML30, CO, COR15B, CPK30, CRK4, CYS2, DFL1, DGR1, DMP2, DYL1, ENODL8, ENODL9, ERF73,
ESB1, EXLA2, EXO, EXPA16, FAH1, FAR1, FER1, FER4, FLA2, FLA9, GAI, GALS1, GATA2, GATL7, GBF1, GRF11, GRH1, HAT2, HB-2, HB1, HFR1, HIPP27, IAA1, IAA19, IAA2,
IAA29, IAA5, IAA6, iqd9, LAC11, LAX2, LCR69, LGT9, LNG1, LNG2, LUP1, LURP1, MAKR6, MOP10, NHX4, OBP4, OPT4, P1R3, PAR1, PATL2, PCC1, PHYA, PIN3, PIN4, PIN7,
PIP1C, PIP5K1, PKS2, PMR6, PP2-A8, PRB1, PYL4, RABA1f, RGF6, RHA2B, RHS13, RHS19, SAUR23, SAUR27, SAUR63, SAUR9, SBH2, SCPL13, SEOa, SHY2, SIB1, sks17, SMT3, SRS6, ST2B,
SUS4, TED6, TUA3, UDG4, UMAMIT4, UNE11, VFB2, WAK1, WAT1, WRI4, WRKY54, XCP1, XTH16, XTH17, XTH33, XTH4, XTH8, YUC5, YUC8

Authors: Liming Lai and Xijin Ge
Collection: Literature
